Increase, Glucocorticoid receptor activation leads to Induction, IKB inhibitory protein
Key event relationship 385, AOP-Wiki
Upstream event: Increase, Glucocorticoid receptor activation
Downstream event: Induction, IKB inhibitory protein

Part of:
- Glucocorticoid Receptor Activation Leading to Increased Disease Susceptibility (AOP 14)